Text mining of the figure suggests these Homo sapiens genes: JAK2, STAT2, STAT6, STAT1, CCND1, STAT5B, STAT5A, STAT4, STAT3

Caption: Schematic model of prolactin (Prl)-Prl receptor (PrlR)-Jak2-Stat5 signaling pathway. Prl binding induces PrlR dimer formation and subsequent phosphorylation of PrlR itself and receptor-associated Jak2. Cytoplasmic Stat5 proteins are recruited to the activated Prl-receptor-Jak2 complex through interaction of the SH2 domain of Stat5 with the phosphotyrosine peptide sequence of PrlR. Jak2 phosphorylates tyrosine residues Y694 and Y699 of Stat5a and Stat5b, respectively, leading to homo- or heterodimer formation of Stat5 via the mutual interaction of SH2 domain of one Stat5a with the phosphotyrosine residue of another Stat5a molecule. Phosphorylated Stat5 dimers translocate from the cytoplasm into the nucleus, where they bind to the consensus DNA sequences and regulate transcription of target genes, such as Bcl-xL and cyclin D1.
Paper: Targeting transcription factor Stat5a/b as a therapeutic strategy for prostate cancer. Zhiyong Liao, et al. Am J Transl Res. 2011 Jan 1;3(2):133-138. PMC3056559, F1
Pathway figure: Schematic model of prolactin (Prl)-Prl receptor (PrlR)-Jak2-Stat5 signaling pathway
